jinfukang (part 1 of 14)
Homo sapiens, Comparative Toxicogenomics Database, MeSH C544151

Jinfukang results in increased expression of mRNA:
- A1BG, A2M-AS1, A4GALT, LMTK1, ABCA2, ABCB6, ABCC10, ABCC5, ABHD1, ABHD11, ABHD14A, ABHD14A-ACY1, ABHD14B, ABHD16B, ABLIM3, ABR, ABTB1, ACAA1, ACADS, ACAT2, ACBD4, ACCS, ACD, ACOT13, ACOT7, ACP6, ACSS1, ACY1, ACYP1, ADA, ADAM11, ADAMTS13, ADCK5, ADD2, ADGRE1, ADI1, ADIRF, ADISSP, ADM2, ADPRS, AFAP1L1, AGAP2-AS1, AGBL5, AGFG2, AGTRAP, AHNAK2, AHSA2P, AIFM2, AK5, AK8, AKNA, AKR1A1, AKR1B10, AKR1B15, AKR1C1, AKR1C2, AKR1C3, AKR1C4, AKR1E2, AKR7A2, ALAD, ALDH16A1, ALDH7A1, ALDOC, ALG1, ALKBH7, ALOX12-AS1, AMACR, AMDHD1, AMDHD2, AMT, AMTN, ANG, ANGPTL4, ANGPTL6, ANKHD1-EIF4EBP3, ANKRD29, ANKRD30BL, ANLN, ANO8, ANTKMT, ANXA10, ANXA13, ANXA2R, ANXA6, ANXA9, AP1G2, AP1S1, AP3M2, AP4M1, APBA3, APBB1IP, APBB3, APEH, APH1B, APOBEC3B, APOC1, APOL1, APOL2, AQP11, ARFRP1, ARHGAP11A, ARHGAP11B, ARHGAP22, ARHGAP44, ARHGAP5-AS1, ARHGEF16, ARHGEF25, ARID5A, ARIH2OS, ARL4C, ARMC6, ARMH1, ARPC1B, ARPIN, ARSA, ARSG, ARSI, ASAH1, ASAH2B, ASAP3, ASB13, ASB16-AS1, ASB9, ASF1B, ASIC1, ASL, ASPM, ATAT1, ATF6B, ATG16L2, ATOX1, ATP2A1-AS1, ATP2A3, ATP5F1D, ATP5ME, ATP6AP1L, ATP6V0D2, ATP6V0E2, ATP6V0E2-AS1, ATRAID, AURKA, AURKB, AVPI1, AZIN2, B3GALT4, B3GNT3, B3GNT9, B4GAT1, B9D1 (PMID 27392435)
- BABAM1, BABAM2-AS1, BACC1, BACE2, BAIAP2, BAIAP3, BATF3, BBLN, BBS1, BBS2, BCAS4, BCKDHA, BCKDHB, BCKDK, BCL2L2, BCYRN1, BDH1, BDKRB2, BEAN1, BEX4, BHLHA15, BICDL3P, BIN1, BIRC5, BIRC7, BLM, BLOC1S1, BLOC1S5-TXNDC5, BMP2, BMP4, BOLA1, BOLA3-DT, BORCS7-ASMT, BORCS8, BPHL, BRAT1, BRCA1, BRI3, BRICD5, BSCL2, BST1, BTD, BTN3A1, BTN3A2, BTN3A3, BUB1, BUB1B, C10orf143, C10orf95, C10orf95-AS1, C11orf71, C11orf86, C14orf132, CLMB, C16orf95, C19orf25, C19orf33, C19orf48P, C19orf73, C19orf81, C1orf122, C1orf159, C1orf216, C1orf53, C1orf74, C1QL4, C1QTNF6, C1R, C1RL, C1S, C20orf96, C21orf58, C2orf68, C2orf72, DEMA1, C3orf18, C7orf25, C8orf48, C8orf82, C9orf43, CA12, CA9, CACNB3, CACNG4, CACNG6, CACNG7, CACNG8, CALB2, CALCOCO1, CALM3, CALR, CAMK1, CAMK2G, CAMKK1, CAPG, CAPN1, CAPN5, CAPNS1, CARD19, CARF, CASP1, CASTOR1, CATSPER2P1, CBR1, CBS, CBX2, CC2D1B, CCDC106, CCDC134, CCDC150, CCDC154, CCDC159, CCDC163, CCDC167, CCDC18-AS1, CCDC191, CCDC24, CCDC40, CCDC51, COA3, CCDC61, CCDC71, CCDC74A, CCDC74B, CCDC88B, CCDC9B, CCHCR1, CCL27, CCN3, CCN5, CCNB1, CCNB2, CCNF, CCNG2, CCR7, CCS, CD22, CD276, CD63, CD68, CD9, CD99L2, CDA, CDC20, CDC25B, CDC25C, CDC45, CDC6, CDCA3, CDCA5 (PMID 27392435)
- CDCA8, CDCP1, CDH1, CDH17, CDH23, CDIN1, CDK1, CDK10, CDK5, CDK5RAP3, CDKN1C, CDKN3, CDNF, CDON, CDPF1, CDT1, CEACAM1, CEBPA-DT, CEMP1, CENPA, CENPF, CENPH, CENPM, CENPN, CENPO, CENPS, CENPS-CORT, CENPU, CENPW, CENPX, CEP128, CEP131, CEP250, CEP55, CEP72, CERS1, CFAP157, CFAP68, CFD, CGREF1, CHAF1A, CHAF1B, CHCHD10, CHCHD5, CHGB, CHKB, CHKB-DT, CHLSN, CHMP2A, CHMP6, CHRNB1, CHST12, CHTF18, CIB2, CIDEC, CIRBP, CIT, CKAP2L, CKLF, CKS1B, CLCN2, CLCN7, CLDN23, CLDN7, CLEC11A, CLEC2B, CLIP2, CLIP3, CLMN, CLMP, CLN3, CLN6, CLPSL2, CLSPN, CMTM1, CNFN, CNPY3, CNPY4, COCH, COL16A1, COL1A1, COL6A1, COL6A2, COMMD4, COMTD1, COPS7A, COQ6, CORO1B, CORO6, COX20, CPLANE2, CPLX2, CPNE2, CPNE7, CPSF4L, CPVL, CRACD, CREB3L4, CRELD2, CRIP1, CRIP3, CROCC, CRTAP, CRYL1, CSKMT, CST3, CSTB, CT62, CTC1, CTDSPL, CTNNBIP1, CTNS, CTSA, CTSB, CTSD, CTSF, CTSH, CTSL, CTSV, CTTN, CUL7, CUL9, CUTALP, CXXC5, CYB561D2, CYB5A, CYB5R5, CYB561A3, CYBC1, CYP1B1, CYP24A1, CYP4F11, CYP4F12, CYS1, CYSRT1, CYTH2, CZIB, D2HGDH, DALRD3, DBF4B, DBI, DCAF15, DCAKD, DCDC1, DCDC2B, DCPS, DCST1-AS1, DDIT4, DDR1, DDTL (PMID 27392435)
- DDX11, DDX11L2, DDX12P, DENND1C, DENND2B, DENND6B, DEXI, DFFB, DGCR5, DGCR6, DGCR6L, DGKA, DGKQ, DGLUCY, DHCR24, DHCR7, DHFR2, DHRS1, DHRS12, DHRS4, DICER1-AS1, DKK3, DLG3, DLGAP1-AS1, DLGAP5, DLL3, DMAC1, DMAP1, DNAAF19, DNAAF3, DNAJC14, DNAJC30, DNASE1L1, DNASE2, DNER, DNMT3B, DNPH1, DOC2A, DOK4, DOLK, DPM2, DPM3, DPP3, DPP7, DPYSL2, DPYSL5, DRC10, DRC9, DSCC1, DSCR9, DSN1, DTL, DTNBP1, DTYMK, DUBR, DUSP10, DUSP15, DUSP22, DUSP3, DVL2, DYNC2I2, DYSF, E2F1, EBP, ECHDC2, ECI1, EDEM2, EEF2K, EEF2KMT, EEIG1, EFCAB11, EFNA3, EFNB3, EHBP1L1, EHD3, EHMT2, EID2B, EIF2D, EIF3J-DT, EIF4EBP1, ELAC1, ELF3, ELMOD3, EME1, EMG1, EMILIN3, EML2, EML2-AS1, EMP3, ENG, ENGASE, ENKD1, ENO2, ENTPD3-AS1, ENTPD5, EPB41L1, EPHX1, EPHX2, EPOR, EPS8L2, EPS8L3, ERBB3, ERP29, ESPL1, ETHE1, ETV2, EVA1B, EXD3, EXO1, EXOC3-AS1, EZH1, F12, F2, F2RL1, FAAP100, FAAP24, FADS1, FADS2, FADS3, FAHD2A, FAHD2B, FAHD2CP, FAM117A, FAM131A, FAM131C, FAM20C, FAM219B, FAM234A, FAM241B, FAM47E-STBD1, FAM50B, FAM53A, FAM66B, RUMY4, FAM81A, SACK1D, FAM86B1, FAM86C1P, FAM86C2P, FAM86JP, FANCA, FANCD2, FANCG, FANCI, FARS2, FBF1, FBL, FBLIM1, FBLN1, FBXL2 (PMID 27392435)
- FBXL8, FBXL9P, FBXO15, FBXO17, FBXO27, FBXO32, FBXO36, FBXO44, FCGRT, FCRLB, FDFT1, FDPS, FEN1, FGF14-AS2, FGFBP3, FGGY, FHOD3, FIBCD1, FIBP, FIGNL1, FIGNL2, FKBP2, FKBP9, FKBPL, FLOT1, FLRT1, FLVCR1-DT, FLVCR2, FMR1-AS1, FNDC10, FOLR3, FOXD2, FOXH1, FOXL1, FOXL2NB, FOXM1, FOXN3-AS1, FOXO4, FOXQ1, FOXRED1, FOXRED2, FOXS1, FRAT1, FRG2C, FRS3, FSD1, FTH1, FTL, FUOM, FUT8, FUZ, FXYD2, FXYD5, G0S2, G6PC3, G6PD, GAA, GAB3, GABBR1, GALE, GALK1, GALM, GALNT11, GALNT12, GALT, GAMT, GAPDH, GAPDHS, GAS2L1, GATB, GATD1, GBA1, GBA1LP, GCAT, GCDH, GCNT3, GDPGP1, GEMIN8, GGACT, GGT8P, GHDC, GINS2, GINS4, GIP, GJD3, GLB1, GLB1L, GLG1, GLI4, GLMP, GLYCTK, GM2A, GMDS-DT, GMPPA, GMPPB, GNAI2, GNB3, GNG13, GNPDA1, GNPTG, GOLGA7B, GOLGA8IP, GP1BA, GPR161, GPHRA, GPRIN1, GPS1, GPS2, GPX2, GRAMD4, GRAPL, GRN, GSDMD, GSDME, GSEC, GSN, GSTK1, GSTM4, GSTO1, GSTO2, GTSE1, GUSB, H2AC15, H2BC13, H2BC17, H2BC26, H4C1, HACL2, HAGHL, HASPIN, HAUS4, HAUS5, HAUS7, HAUS8, HBQ1, HCFC1R1, HCG9, HDAC11, HDAC6, HDDC3, HDGFL2, HDHD3, HDHD5, HEMK1, HENMT1, HES2, HES6, HES7, HEXIM2, HFE (PMID 27392435)
- HHIP-AS1, HILPDA, HINT2, HJURP, HK2, HKDC1, HLA-F, HMBS, HMG20B, HMGA1, HMGA2, HMGB2, HMGCL, HMGN3-AS1, HMOX1, HNRNPA1P10, HNRNPH2, HOOK2, HOXA10, HOXA11-AS, HOXD9, HPCAL1, HPS1, HPS4, HROB, HS1BP3, HSCB, HSD11B1L, HSD17B14, HSD17B8, HSD3B7, HSF4, HSPA12B, HSPB1, HTR1D, HTRA1, HYAL2, IAH1, ID1, IDH1, IDH2, IDNK, IDUA, IFFO1, IFI27L1, IFI27L2, IFI30, IFI35, IFI6, IFRD2, IFT140, IFT172, IFT27, IFT46, IFT70B, IGF2, IGFBP1, IGFBP6, IGFL3, IGFLR1, IGSF3, IKBKE, IL10RB-DT, IL11RA, IL17RC, IL17RD, IL33, ILF3-DT, IMPA2, INCA1, INCENP, ING4, INO80B, INO80E, INSIG1, INSYN2A, IP6K3, IQCH-AS1, IQGAP3, ITGA2B, ITGA3, ITGAX, ITGB3, ITGB4, ITIH4, ITPR3, IZUMO4, JMJD4, JMJD7, JOSD1, JRK, KANK2, KANSL1-AS1, KAT14, KAT2A, KCNAB2, KCNN4, KCP, KCTD17, KCTD19, KCTD7, KHK, KIAA0319, KIAA0930, KIF12, KIF14, KIF18B, KIF1A, KIF20A, KIF22, KIF26A, KIF2C, KIF3C, KIF4A, KIFC1, KIFC2, KLC4, KLF13, KLF16, KLHDC9, KLHL35, KNDC1, KNSTRN, KPNA7, KRABD2, KREMEN2, KRT19, KRT8, KRTCAP3, KTN1-AS1, KXD1, KYAT1, L3MBTL1, LAGE3, LAMA3, LAMB1, LAMC2, LAMTOR1, LAMTOR2, LAMTOR4, LAT, LCTL, LDLR, LDLRAP1, LENG9, LFNG, LGALS3BP, LGMN, LHPP, LIAT1 (PMID 27392435)
- LIG1, LIG3, LIMD2, LIMK1, LINC00115, LINC00313, LINC00319, LINC00467, LINC00471, LINC00482, LINC00511, LINC00526, LINC00847, LINC00858, LINC00882, LINC01003, LINC01012, LINC01060, LINC01089, LINC01133, LINC01270, LINC01569, LINC01619, LINC01816, LIPT2, LITATS1, LLGL1, LMNB1, LMNTD2, LOH12CR2, LOXL2, LPCAT4, LPIN3, LRFN4, LRP1, LRP4, LRP8, LRRC20, LRRC23, LRRC27, LRRC28, LRRC3, LRRC45, LRSAM1, LRTOMT, LSM10, LSM2, LSS, LTBR, LYRM9, LYSMD4, LZTS2, LZTS3, MACROD1, MAD2L1, MAF, MAGED2, MAGEE1, MAGEH1, MAGIX, MAMSTR, MAN1B1, MAN2B1, MANF, MAP3K14-AS1, MAP3K6, MAP3K8, MAP4K1, MAP4K2, MAPK11, MAPK12, MAPK13, MAPK3, MAPKAPK3, MAPT, MARCHF2, MARCKSL1, MARVELD1, MATN3, MBLAC1, MCM10, MCM2, MCM3, MCM5, MCOLN1, MCRIP1, MCRS1, MDH1B, MDK, MDP1, MEA1, MEAK7, MECR, MED11, MED22, MEGF6, MELTF, MELTF-AS1, MESP1, METRN, METTL26, METTL27, METTL3, MGAT4B, MGMT, MGST3, MICAL1, MICOS10-NBL1, MICOS13, MIEF2, MIEN1, MIIP, MILR1, MIR1282, MIR210HG, MIR23B, MIR3652, MIR3936, MIR4458HG, MIR4664, MIR4785, MIR663B, MIR940, MKI67, MKS1, MLKL, MLPH, MLST8, MMAB, MMEL1, MMP15, MMP17, MMP28, MMS19, MND1, UQCC2, MNX1-AS1, MOB3C, MOCOS, MOCS1, MON1A, MORN1, MORN4, MOSPD3, MPG, MPI, MPND, MPP1, MPPE1, MPST (PMID 27392435)
- MRM1, MRNIP, MRPL10, MRPL12, MRPL24, MRPL55, MRPS21, MRPS26, MRPS34, MSH5, MSH5-SAPCD1, MST1P2, MST1R, MSTO1, MT1F, MT1X, MTAP, MTFP1, MTFR2, MTG1, MTMR8, MTMR9LP, MTRNR2L3, MUS81, MUSTN1, MUTYH, MVB12A, MVD, MVK, MVP, MXI1, MYBL2, MYCBPAP, MYEOV, MYL5, MYL6B, MYLK, MYLK-AS1, MYO15B, MYO18A, MYOM2, MYRF, MYZAP, MZT2A, NAA40, NAA80, NAGA, NAGK, NAGLU, NAGPA, NAPSA, NAT14, NAT9, NBEAL2, NBPF1, NBPF3, NCAPD2, NCAPG, NCAPG2, NCAPH, NCSTN, NDC80, NDRG1, NDRG2, NDRG3, NDRG4, NDST2, NDUFA3, NDUFA7, NDUFA8, NDUFB10, NDUFS2, NEAT1, NECAB2, NECAB3, NEIL2, NEIL3, NEK2, NEURL1B, NEURL2, NEURL3, NFKBID, NHERF2, NHLRC1, NHP2, NIBAN2, NICN1, NID1, NINL, NIPSNAP1, NIT1, NIT2, NMB, NME3, NMNAT3, NMRAL1, NMRAL2P, NOL3, NOP53, NOXA1, NPAS2, NPB, NPBWR1, NPC1, NPC2, NPFF, NPHS1, NPL, NPM3, NPPA, NQO2, NR0B1, NR6A1, NRBP2, NRM, NRSN1, NRSN2, NSFL1C, NSMCE1, NSUN5P1, NSUN5P2, NT5C, NT5M, NTAN1, NTHL1, NUCB1, NUDT1, NUDT13, NUDT14, NUDT17, NUDT18, NUDT2, NUDT22, NUDT7, NUDT8, NUF2, NUP50-DT, NUPR1, NUPR2, NUSAP1, NYAP1, OAS3, OASL, OBSL1, OCEL1, ODAD4, OGFOD2, OGG1, OLFML2A, OPLAH (PMID 27392435)
- OPN1SW, OPRL1, OR1F1, ORAI3, ORC6, OSBPL1A, OSBPL5, OSBPL7, OSER1-DT, OSGEPL1, OTUB2, OXLD1, P2RX4, P3H3, P4HA2, P4HA3, PACS2, PACSIN3, PADI2, PAFAH1B3, PAGR1, PALM, PALM2AKAP2, PALM3, PAN2, PAOX, PAQR4, PAQR6, PARD6A, PARP3, PARS2, PARTICL, PASK, PAXIP1-DT, PAXX, PBK, PBXIP1, PCAT6, PCBP3, PCDHB5, PCED1A, PCED1B, PCIF1, PCK2, PCLAF, PCNA-AS1, PCOLCE, PCOTH, PCSK4, PCYOX1L, PCYT2, PDCD2L, PDGFA-DT, PDGFRL, PDIA4, PDIA5, PDLIM7, PDZD7, PDZK1, PELI3, PEMT, PEPD, PERM1, PEX10, PEX11G, PEX39, PEX7, PFDN6, PFKFB2, PGAP2, PGD, PGGHG, PGLS, PGP, PHETA1, PHF19, PHF7, PHYKPL, PIF1, PIGL, PIGO, PIGV, PIGZ, PIK3C2B, PIK3R2, PIMREG, PINK1, PIP5KL1, PIR, PITPNM3, PJVK, PKD1L2, PKLR, PKMYT1, PKP3, PLA2G4B, PLA2G6, PLA2R1, PLAAT3, PLAU, PLCB3, PLCD1, PLCG1, PLCG2, PLD2, PLD3, PLEKHG4, PLEKHJ1, PLIN2, PLK1, PLK4, PLLP, PLP2, PLPP2, PLPP5, PLSCR3, PLTP, PLXNA3, PMS2P1, PMS2P4, PMVK, PNKD, PNMA6A, PNMA8A, POC1A, PODXL, PODXL2, POLA2, POLD1, POLE, POLQ, POLR1HASP, POLR2I, POLR3GL, POLR3K, POMGNT1, POMGNT2, POP5, POR, PPARA, PPARGC1B, PPCDC, PPDPF, PPIH, PPIL2, PPM1F, PPM1M, PPM1N, PPOX, PPP1R14A (PMID 27392435)
- PPP1R26, PPP1R26-AS1, PPP1R3E, NPY4R, PRC1, PREB, PRICKLE4, PRKAR1B, PRKCSH, PRMT2, PRMT7, PROC, PROCA1, PRODH, PRORSD1P, PRPF40B, PRPH, PRR11, PRR15, PRR19, PRR34-AS1, PRR5, PRR5L, PRRT2, PRSS16, PRSS3, PRXL2A, PRXL2B, PSAP, PSD4, PSMB8, PSMB9, PSMD8, PSME1, PSMG3-AS1, PSMG4, PSRC1, PTGES, PTK6, PTMS, PTP4A3, PTPN18, PTPN6, PTRH1, PUSL1, PVRIG, PWWP3A, PXN-AS1, PYCARD, PYGB, PYM1, PYROXD2, QARS1, QPCTL, QTGAL, RAB11B-AS1, RAB11FIP4, RAB24, RAB26, RAB37, RAB3D, RAB3IL1, RABAC1, RABEP2, RAC3, RACGAP1, RAD51, RAD51AP1, RAD51-AS1, RAD51B, RAD51D, RAD9A, RAET1E, RALGPS1, RAP1GAP, RASA3, RASGEF1A, RASSF10, RASSF4, RBAK-RBAKDN, RBCK1, RBFA, RBL2, RCCD1, RDH5, RECQL4, RECQL5, REEP4, REEP6, RELL2, RETREG2, REX1BD, RFC5, RFNG, RFXANK, RGL2, RGL4, RGS10, RGS11, RGS14, RGS19, RGS5, RHBDF2, RHCG, RHEBL1, RHNO1, RHPN1, RIBC1, RILP, RIMS3, RITA1, RMI2, RMRP, RNASEH1-DT, RNASEH2A, RNASET2, RNF135, RNF144A, RNF157, RNF207, RNF215, RNF32, RNFT2, RNPEP, RNU6ATAC, ROBO3, ROGDI, RPL10, RPL10A, RPL12, RPL13, RPL13A, RPL23A, RPL23AP82, RPL28, RPL29, RPL3, RPL31, RPL36, RPL37, RPL37A, RPL41, RPL7A, RPLP1, RPLP2, RPP25, RPP25L, RPPH1, RPS10P7, RPS18 (PMID 27392435)
- RPS27, RPS28, RPS29, RPS2P32, RPS3, RPS4X, RPS8, RPSA2, RPSAP52, RPUSD3, RRAS, RRM2, RRP7BP, RSAD1, RTEL1-TNFRSF6B, RTKN, RTN4R, RUVBL1, S100A1, S100A2, S100A4, S100P, SAMD13, SAPCD1, SAPCD2, SAXO4, SCARA3, SCARNA10, SCARNA16, SCARNA22, SCARNA9L, SCD, SCNN1A, SCNN1D, SCPEP1, SCRN2, SDC1, SDHAF4, SDHAP1, SDHAP2, SEC14L4, SEC16B, SEC24B-AS1, SEC31B, SEL1L3, SEMA4B, SEMA4F, SEMA4G, SEPTIN3, SEPTIN4, SEPTIN6, MSRB1, SERF2-C15ORF63, SERINC2, SERPINB6, SERPINF1, SETD6, SFI1, SFN, SFXN2, SFXN3, SFXN5, SGK2, SGO1, SGSH, SGSM2, SGSM3, SH2D2A, SH3BP2, MNMIP1, SH3GLB2, SH3KBP1, SH3PXD2A, SH3PXD2B, SHARPIN, SHCBP1, SHFL, SHLD1, SHMT1, SIAE, SIGMAR1, SIRT3, SIRT5, SKA1, SKA3, SLC12A7, SLC12A8, SLC12A9, SLC16A13, SLC16A3, SLC16A5, SLC16A6, SLC19A1, SLC20A1, SLC22A17, SLC25A1, SLC25A10, SLC25A11, SLC25A21-AS1, SLC25A29, SLC26A1, SLC26A11, SLC27A1, SLC27A4, SLC27A5, SLC29A1, SLC29A2, SLC29A3, SLC29A4, SLC2A1, SLC2A11, SLC2A4RG, SLC2A6, SLC33A2, SLC35H1, SLC37A4, SLC38A7, SLC39A11, SLC39A13, SLC43A2, SLC44A2, SLC48A1, SLC49A3, SLC4A11, SLC50A1, SLC51B, SLC66A1LP, SLC67A1, SLC67A1-AS, SLC6A17, SLC6A6, SLC6A9, SLC7A7, SLC8B1, SLC9A3, SLC9A3-OT1, SLFN11, SLX9, SMAGP, SMARCAL1, SMARCC2, SMARCD2, SMIM14, TZMP1, SMIM29, SMO, SMPD2, SMPX, SMUG1, SMYD4 (PMID 27392435)
- SMYD5, SNAI2, SNAI3-AS1, SNAP47, SNCG, SNHG28, SNHG29, SNHG5, SNHG7, SNN, SNORA10, SNORA31, SNORA2C, SNORA44, SNORA48, SNORA54, SNORA57, SNORA67, SNORA68, SNORA70, SNORA75, SNORA7B, SNORA9, SNORC, SNORD10, SNORD116-21, SNORD116-22, SNORD116-4, SNORD12, SNORD15B, SNORD16, SNORD17, SNORD22, SNORD24, SNORD55, SNORD58C, SNORD83B, SNORD86, SNORD88A, SNORD88B, SNORD94, SNORD96A, SNPH, SNRNP25, SNURF, SNX33, SORL1, SOX12, SP140, SPACA9, SPAG5, SPAG7, SPATA20, SPATA25, SPATA32, SPATA41, SPINT2, SPOCD1, SPP1, SPRYD3, SPRYD4, SPSB2, SPSB3, SQSTM1, SRC, SREBF1, SREBF2, SRPX, SRSF5, SSBP4, SSH3, SSTR5-AS1, ST3GAL4, ST6GAL1, ST6GAL2, ST6GALNAC4, STARD5, STAT2, STAT6, STC2, STEAP3, STIMATE, STK16, STK25, STK32C, STMN1, STN1, STRA6, STRADA, STRIP2, STX10, STX16-NPEPL1, STX17-DT, STX18-AS1, STX1A, STX1B, STX4, SULT1A1, SUMF1, SUMF2, SURF1, SUSD2, SUV39H1, SYCE1L, SYNDIG1, SYNGR1, SYT17, SYT7, TAB1, TACC3, TADA3, TAF6, TAF6L, LINC01194, TALDO1, TAX1BP3, TBC1D16, TBC1D17, TBC1D2B, TBC1D4, TBC1D7, TBXAS1, TCEA2, TCEAL3, TCF19, TCHP, TCIRG1, TCN2, TCTA, TEAD2, TEDC1, TEDC2, TEKTIP1, TELO2, TEX264, TFAP2A, TGFB1I1, TGFBI, TGIF1, THAP7, THAP7-AS1, THAP8, THBS3, THEM6, THOC3, THRA, THYN1, TIMELESS, TIMP4, TINF2 (PMID 27392435)
- TK1, TK2, TKFC, TKT, TLCD1, TLCD2, TLE6, TM4SF19, TM4SF19-DYNLT2B, TMC6, TMCC1-DT, TMCO4, TMCO6, TMED3, TMED9, TMEFF1, TMEM106C, TMEM107, TMEM109, TMEM116, TMEM120A, TMEM120B, TMEM129, TMEM141, TMEM143, TMEM144, TMEM145, TMEM147-AS1, TMEM150A, TMEM158, TMEM160, TMEM161A, TMEM161B-DT, TMEM169, TMEM175, TMEM177, TMEM187, TMEM198B, TMEM219, TMEM223, TMEM234, TMEM255B, TMEM256, TMEM256-PLSCR3, TMEM42, TMEM44, TMEM51, TMEM52, TMEM53, TMEM54, TMEM63A, TMEM63B, TMEM74B, TMEM91, TMEM92, TMIGD2, TMPRSS7, TMSB10, TMT1B, TMTC4, TIPE3, TNFSF12, TNIP2, TNNI3, TNNT1, TNS2, TNS4, TOMM40L, TOP1MT, TOP2A, TOR3A, TOX2, TP53I11, TP53I13, TP53I3, TPCN1, TPCN2, TPGS1, TPI1, TPRG1L, TPRN, TPX2, TRABD, TRADD, TRAIP, TRAPPC2L, TRAPPC6A, TRAPPC9, TREX1, TRIM31, TRIM34, TRIM45, TRIM65, TRIM66, TRIM68, TRIM6-TRIM34, TRIOBP, TRIP13, TRMT2A, TRNAU1AP, TROAP, TRPM4, TRPT1, TRUB2, TSACC, TSEN2, TSKU, TSNARE1, TSPAN10, TSPAN15, TSPAN17, TSPO, TSR3, TST, TTC12, TTC21A, TTC28-AS1, TTC31, TTLL1, TUB, TUBA1A, LRRC74BNL, TUBAL3, TUBB, TUBB4B, TUBG1, TVP23C-CDRT4, TWF2, TWIST2, TYSND1, UAP1L1, UBAC2, UBE2C, UBE2D4, UBE2L6, UBE2T, UBL4A, UBL7, UBXN11, UCK1, UCKL1, UCN, UCP2, UFSP1, UGT1A7, UGT1A9, ULK3, UNC119, UNC93B1, UNKL (PMID 27392435)
- UPK1B, UQCC5, URB1-DT, UROD, UROS, USE1, USP27X, USP27X-DT, USP35, VAC14, VASH1, VAT1, VEGFA, VEGFB, VESTAR, VIPAS39, VKORC1, VMA22, VMAC, VPS16, VPS28, VRK1, VRK3, VSIG10L, VWA1, WASH2P, WASHC2A, WASHC2C, WDR13, WDR27, WDR31, WDR54, WDR6, WDR62, WDR81, WFS1, WIPI1, WNT7B, WNT9A, WWOX, XKR8, XRCC1, XRCC2, XYLB, YIF1A, YIF1B, YPEL2, ZBTB12, ZBTB3, ZC2HC1C, ZC3H10, ZCWPW1, ZDHHC12, ZDHHC8BP, ZFP64, ZFYVE19, ZFYVE21, ZMIZ1-AS1, ZMYM3, ZMYND12, ZNF165, ZNF18, ZNF205, ZNF232, ZNF311, ZNF32, ZNF331, ZNF414, ZNF43, ZNF436-AS1, ZNF488, ZNF500, ZNF512, ZNF514, ZNF517, ZNF524, ZNF559-ZNF177, ZNF561-AS1, ZNF575, ZNF582-DT, ZNF589, ZFP69B, ZNF670-ZNF695, ZNF688, ZNF691, ZNF71, ZNF718, ZNF74, ZNF76, ZNF775, ZNF784, ZNF792, ZNF815P, ZNRD2-DT, ZP3, ZWINT (PMID 27392435)

Jinfukang results in decreased expression of mRNA:
- A1BG-AS1, A1CF, AADACP1, AAK1, AASDH, AASDHPPT, AATBC, ABCA12, ABCA5, ABCC9, ABCE1, ABHD13, ABHD5, ACADM, ACAP2, ACER3, ACHE, ACSL4, ACSM3, ACTR10, ACTR2, ACTR3, ACTR6, ACVR2A, ADAM32, ADGRG6, ADNP, ADORA2A, ADORA2A-AS1, AEBP2, AFG2B, AGFG1, AGL, AGMO, AGO2, AGO3, AGPS, AGTPBP1, AHCTF1, AHI1, AHR, AIMP1, AJM1, AJUBA, AKAP11, AKAP7, AKAP9, AKIRIN1, ALCAM, ALG10B, ALG14, ALG8, ALPK2, AMD1, AMMECR1, AMOTL2, AMY2B, ANKHD1, ANKRD12, ANKRD13C, ANKRD18B, ANKRD19P, ANKRD2, ANKRD20A12P, ANKRD30A, ANKRD33B, ANKRD36BP1, ANKRD50, ANO6, ANXA2P1, ANXA2P2, AOC2, AOC3, AOX1, AP1G1, AP3B2, AP4E1, AP5M1, APAF1, APC, API5, APOE, APOOL, APPBP2, AQP3, AQP7P3, AQR, ARAP2, ARB2A, ARC, ARF4, ARFGEF1, ARFIP1, ARHGAP29, ARHGAP42, ARHGAP5, ARHGDIB, ARHGEF26-AS1, ARID1A, ARID2, ARID4A, ARID4B, ARID5B, ARIH1, ARK2N, ARL13B, ARL15, ARL17B, ARL4A, ARL5A, ARL5B, ARL8B, ARMC8, ARPIN-AP3S2, ARPP19, ARRDC3-AS1, ARRDC4, ARX, ASCC3, ASF1A, ASGR1, ASH1L, ASIC4, ASIP, ASNSD1, ATAD1, ATAD2, ATAD2B, ATF7IP2, ATG4A, ATG5, ATL2, ATM, ATOSA, ATP11B, ATP11C, ATP13A3, ATP2A1, ATP2B1, ATP5MF-PTCD1, ATP6V1A, ATP6V1D, ATP7A, ATP8B5P, ATR, ATRX, ATXN7, AURKC, AVIL, AZIN1 (PMID 27392435)
- B3GAT2, B3GNT5, B4GALT6, BAG2, BAZ1A, BAZ2B, BBIP1, BBS10, BBS12, BCAP29, BCAS2, BCAT1, BCL10, BCLAF1, BCOR, BCRP3, BDNF, BDNF-AS, BDP1, BEST3, BICC1, BICDL2, BIRC2, BIRC3, BIRC6, BIVM-ERCC5, BLOC1S2, BLTP1, BLTP3B, BLZF1, BMI1, BMPER, BNIP2, BPNT2, BPTF, BRAF, BRD10, BRIX1, BRMS1L, BROX, BRWD1, BRWD3, BTAF1, BTBD1, BTF3L4, BTG1, BTG2, BZW1, C10orf88, C11orf91, C12orf60, HDIP1, C19orf38, C1D, C1GALT1, C1orf226, C21orf91, C2orf69, FAM194C, C3orf38, C4BPB, C4orf33, C5, C5AR1, C5orf46, C6orf62, C8orf88, C9orf72, CA13, CAB39, CABP4, CACHD1, CACNA2D1, CACUL1, CADM1, CALCB, CALD1, CALM2, CAMK1D, CAMSAP2, CAND1, CAPN7, CAPS2, CAPZA2, CARD9, CASD1, CASP8AP2, CASS4, CASZ1, CATSPERH, CBFB, CBLL1, CBX3, CCDC117, CCDC126, CCDC144A, CCDC144BP, CCDC148, CCDC18, CCDC181, CCDC186, CCDC50, CCDC59, CCDC62, CCDC66, CCDC68, CCDC73, CCDC82, CCDC88A, CCDC91, CCN1, CCN2, CCNC, CCND2, CCNG1, CCNH, CCNJ, CCNP, CCNT1, CCNT2, CCP110, CCT4, CCT8, CCZ1B, CD160, CD274, CD2AP, CD58, CDC14A, CDC27, CDC37L1, CDC40, CDC42EP1, CDC42SE2, CDC73, CDH2, CDK14, CDK17, CDK6, CDKL3, CDKN2C, CEACAM16, CEBPZ, CENPC, CEP20, CEP290, CEP295NL, CEP350, CEP57L1, CEP85L (PMID 27392435)
- CEP97, CERS6, CERS6-AS1, CFH, CFL2, CFLAR-AS1, CFP, CGGBP1, CHAC2, CHASERR, CHD1, CHD9, CHIC1, CHIC2, CHM, CHML, CHMP2B, CHORDC1, CHRNA10, CHRNA5, CHUK, CILK1, CILP2, CIRSR, CLDN1, CLDN22, CLDN6, CLDN9, CLHC1, CLIC4, CLIP1-AS1, CLK1, CLK4, CLN5, CLOCK, CLPX, CLTB, CLTC, CLTRN, CMC2, CMPK1, CMTR2, CNEP1R1, CNKSR1, CNOT4, CNOT6, CNOT6L, CNOT7, CNR1, CNTLN, COBLL1, COG3, COL12A1, COL4A1, COL5A3, COMMD10, COPB1, COPS2, COPS4, COQ10B, CORT, COXFA4L3, CPD, CPE, CPEB2, CPEB3, CPLANE1, CPNE8, CPS1, CPSF2, CPSF3, CRABP2, CRBN, CREB5, CRIM1, CRLS1, CRPPA, CRY1, CRYAB, CSE1L, CSNK1G3, CSPP1, CSRNP1, CSTF1, CTDSPL2, CTNNAL1, CUL2, CUL3, CUL5, CWC22, CXADR, CXCL8, CYB5R4, CYCS, CYLD, CYP27B1, CYRIB, DBF4, DCAF10, DCDC2, DCP1A, DCP2, DCUN1D1, DCUN1D4, DDAH1, DDHD1, DDR2, DDX1, DDX20, DDX21, DDX50, DDX52, DDX6, DDX60, DDX60L, DEK, DENND1B, DENND2C, DENND4A, DENND4C, DENND5B, DEPDC7, DESI2, DGKE, DHRS2, DHX15, DHX29, DHX36, DIAPH2, DICER1, DIMT1, DIO2, DIS3, DLG1, DLX1, DLX2, DMXL1, DMXL2, DNA2, DNAH7, DNAI3, DNAJB14, DNAJB4, DNAJC2, DNAJC27, DNAL1, DNM1L, DNTTIP2, DOCK4, DOK3 (PMID 27392435)
- DOP1A, DPP8, DPY19L1, DPY19L2P1, DPY19L4, DPYD, DRAM2, DRD4, DSC2, DST, DSTN, DTWD1, DUSP6, DUSP8, DYNC2H1, DYRK1A, E2F5, ECT2, EDEM3, EEA1, EEIG2, EFCAB6, EFR3A, EGLN1, EGR1, EID2, EID3, EIF1AX, EIF2A, EIF2AK2, EIF2AK3, EIF3E, EIF3J, EIF3M, EIF4A2, EIF4E, EIF4EBP3, EIF5, EIF5A2, ELF2, ELL2, ELOC, ELOVL2, ELOVL4, ELOVL7, ELP4, EMSY, ENAH, ENC1, EP300, EPB41L2, EPB41L5, EPC1, EPC2, EPHA2, EPHA5, EPHA5-AS1, EPRS1, ERBIN, ERCC6L2, ERCC8, EREG, ERGIC2, ERI2, ESAM, ESCO1, ESD, ESF1, ETAA1, ETF1, ETFA, ETFRF1, ETS1, EVI5, EXOC5, EXOC6, EXOSC6, EXOSC9, EXPH5, FAM133A, FAM133B, FAM133DP, FAM135A, FAM169A, ZBED8L, ZBED11, FAM209A, FAM209B, FAM222A, FAM241A, FAM24B-CUZD1, FAM41C, FAM76B, SACK1E, FAM8A1, FAM91A1, FAR1, FARSB, FAS, FASTKD1, FASTKD2, FASTKD3, FAT4, FAXC, FBXL3, FBXL5, FBXO11, FBXO28, FBXO3, FBXO30, FBXO45, FBXO5, FBXO8, FBXW7, FCHO2, FEM1C, FER, FERMT2, FERRY3, FGA, FGB, FGD4, FGD6, FGF1, FGF2, FGF5, FGG, FIGN, FILIP1L, FKBP1AP1, FKTN, FLVCR1, FMN2, FNDC3A, FNTA, FOS, FOSB, FOSL1, FOXC1, FOXD1, FOXJ3, FOXN2, FRRS1, FRS2, FRYL, FST, FYTTD1, FZD1, FZD3, FZD6 (PMID 27392435)
- G2E3, G3BP2, GABPA, GABPB1, GAD1, GADD45A, GADD45B, GALNT1, GALNT13, GALR2, GAN, GATA3, GATA6, GBP1, GBX2, GCC2, GCFC2, GCSHP3, GDAP2, GDF6, GEN1, GFRA1, GGN, GGPS1, GIN1, GINM1, GJC1, GKAP1, GLCCI1, GLIPR1, GLIS3, GLMN, GLO1, GLP2R, GLRB, GLS, GMFB, GNA13, GNAT2, GNG12, GNG3, GNMT, GNRH1, GNRH2, GOLGA4, GOLGA8B, GOLGA8S, GOLT1B, GOPC, GPBP1, GPD1, GPHA2, GPR132, GPR157, GPR176, GPR180, GPR75, GPR75-ASB3, GPR87, GPRC5A, GPRIN3, GRIK5, GRIN2C, GRIP1, GRPEL2, GRSF1, GSG1, GSPT1, GTF2H3, GUF1, GUSBP14, GXYLT1, GYG1, GYS2, GZMM, H1-2, H1-6, H2AC11, H2BC4, H2BC7, H4C9, HACD2, HAPLN3, HAR1B, HAT1, HAUS2, HBP1, HBS1L, HCFC2, HDAC2, HDAC9, HDX, HEATR1, HECTD1, HECTD2, HELB, HELQ, HELZ, HERC4, HIF1A, HIF1A-AS2, HIGD1A, HIGD1B, HIPK3, HIVEP2, HLTF, HLX, HMGCR, HMGCS1, HNF4G, HNRNPA1, HNRNPLL, HOMER1, HOOK3, HORMAD1, HOXA1, HOXA2, HOXA4, HOXA5, HOXC8, HOXD10, HOXD11, HSD17B12, HSD17B7P2, HSF2, HSP90AB2P, HSPA13, HSPA14, HSPA4, HSPA4L, HSPB6, HSPB8, HSPB9, HSPH1, HYCC2, ICE2, IDE, IDI2, IDI2-AS1, IFI27, IFIH1, IFIT5, IFNE, IFRD1, IFT80, IGFBP3, IKBIP, IL11, IL17RE, IL18 (PMID 27392435)
- IL33R, IL6ST, IMPA1, ING3, INO80D, INSL4, INTS13, INTS2, INTS6, INTS8, INTU, IPMK, IPO5, IPO7, IQCJ-SCHIP1, IREB2, IRX5, ITCH, ITGA1, ITGAM, ITGAV, ITPR2, JAK2, JAZF1, JKAMP, JUN, JUNB, KAAG1, KANSL1L, KAT2B, KBTBD8, KCNAB1, KCNC3, KCND1, KCNIP4, KCNJ14, KCNJ2, KCNQ3, KCTD12, KCTD6, KCTD9, KDM3A, KDM5B, KDM6A, KDM6B, KDM7A, KGD4, KIAA0586, KIAA0825, KIAA1586, KIF18A, KIF1B, KIF21A, KIF2A, KIF5B, KIFAP3, KIFBP, KITLG, KLF10, KLF12, KLF2, KLF9, KLHL15, KLHL28, KLHL29, KLHL4, KLHL8, KLRC3, KMT2C, KMT2E, KMT5B, KPNA1, KPNA3, KPNA4, KPNA5, KRAS, KRIT1, KRR1, KRT34, KRT80, KRTAP5-1, KSR2, KTN1, KYAT3, KYNU, LACC1, LACTB2, LAMTOR3, LANCL2, LARP1B, LARP4, LATS1, LATS2, LCA5, LCE1E, LCLAT1, LCOR, LCORL, LEMD3, LGALSL, LIFR, LIG4, LIN7A, LIN7C, LINC00304, LINC00312, LINC00622, LINC00641, LINC00964, LINC02210, LINC02901, LINC03124, LINC-PINT, LINS1, LIPT1, LMBRD1, LMBRD2, LMOD1, LNPEP, LONP2, LPGAT1, LPP, LRBA, LRGUK, LRIF1, LRIG1, LRP6, LRPPRC, LRRC39, LRRC40, LRRC49, LRRC58, LRRC8B, LRRC8C, LRRK2, LSM11, LSMEM1, LTA, LTN1, LUZP6, LY6G5C, LY6G6C, LYPD1, LYPLA1, LYSMD3, LYST, MAB21L3, MAGI3, MAK16, MALT1 (PMID 27392435)
- MAML2, MAN2A1, MANEA, MAP1LC3B, MAP2K4, MAP3K1, MAP3K14, MAP3K2, MAP4K3, MAP4K5, MAP9, MAPK1IP1L, MAPK6, MAPK8, MARCHF7, MARK1, MASP2, MATCAP2, MATR3, MB21D2, MBD5, MBIP, MBNL1, MBNL2, MBTD1, MCAM, MCC, MCTS1, MCTS2, MDM2, MDM4, ME2, MED12L, MED13, MED14, MED17, MED21, MED23, MED30, MED6, MEIOC, MEIS1, MEIS2, METAP2, METTL15, METTL16, METTL5, MFAP3, MFN1, MGAM, MGAT4A, MIB1, MICU3, MIER1, MIER3, MINPP1, MIOS, MIPOL1, MIR100HG, MIR137, MIR137HG, MIR17HG, MIR181A2HG, MIR22HG, MIR27B, MIR3074, MIR3911, MIR4321, MIR4523, MIR621, MIR941-1, MIS12, MIS18BP1, MITF, MIX23, NIFK, MKLN1, MLLT10P1, MMADHC, MMGT1, MMP25, MOB1A, MOB1B, MOB4, MON2, MORC3, MOSMO, MOSPD1, MOSPD2, MPHOSPH9, MPIG6B, MPZL3, MRPL1, MRPL13, MRPL19, MRPL3, MRPL39, MRPL42, MRPL42P5, MRPL50, MSANTD3-TMEFF1, MSL2, MTERF1, MTMR2, MTMR6, MTMR7, MTO1, MTPAP, MTREX, MTX3, MUC13, MXD1, MYBL1, MYC, MYCBP, MYCBP2, MYLIP, MYNN, MYO1B, MYO5B, MYOCD, MYPN, MYSM1, MZT1, N4BP2, N4BP2L1, N4BP2L2, NAA15, NAA16, NAA25, NAA30, NAA50, NAIP, NALCN, NAMPT, NANOS1, NAP1L2, NAP1L3, NAPA-AS1, NAV3, NBEA, NBEAL1, NBEAP1, NBL1, NBN, NBR1, NCBP1, NCEH1, NCK1, NCKAP1 (PMID 27392435)
- NDUFA5, NDUFAF4, NECTIN3, NEDD1, NEDD4, NEK7, NEMF, NEXN, NF1, NFAT5, NFATC2, NFE2L2, NFE2L3, NFIB, NFYB, NHLRC2, NHS, NIPAL1, NIPBL, NKIRAS1, NKRF, NKX2-1, NLGN3, NLRC4, NMD3, NME7, NOC3L, NOCT, NOG, NOL11, NOP58, NOVA1, NOXO1, NPAT, NPHP3-ACAD11, NPTX1, NPW, NR1D2, NR1H4, NR2F1-AS1, NR2F2, NR3C1, NR4A3, NR5A2, NRIP1, NRXN3, NSUN3, NT5C3A, NUDCD1, NUDT19, NUDT21, NUDT4B, NUDT6, NUFIP2, NUP153, NUP155, NUP160, NUP35, NUP54, NUS1, NUTM2A, NXT2, OBI1, OCLN, ODF2L, ODR4, OGA, OGFOD1, OGFRL1, OLFM2, OPA1, ORC4, ORC5, OSBPL3, OSBPL8, OSGIN2, OSR2, OSTCP1, OTUD4, OVGP1, OXCT1, OXR1, P2RX5, P2RY11, P3H2, PAFAH1B1, PAIP1, PAIP2, PAK2, PALS1, PAM, PAN3, PANK3, PAPOLA, PAPOLG, PAQR3, PARD6B, PAWR, PCDHGC3, PCF11, PCM1, PCNA, PCNP, PCNX1, PDCD10, PDE10A, PDE11A, PDE12, PDE3A, PDE4D, PDE5A, PDE8B, PDGFC, PDIA2, PDIK1L, PDK3, PDK4, PDS5A, PDS5B, PEAK1, PEDS1-UBE2V1, PELI1, PER1, PEX13, PEX3, PFDN4, PFKFB4, PGAP1, PGGT1B, PHACTR2, PHC3, PHIP, PHTF2, PIAS1, PIBF1, PICALM, PIERCE2, PIGA, PIH1D2, PIK3C2A, PIK3C3, PIK3CA, PIK3R4, PIP5K1A, PKN2, PKP2, PLA2G4A, PLA2G4C, PLAA, PLAC8L1 (PMID 27392435)
- PLAG1, PLCB1, PLCB4, PLCL2, PLEKHA3, PLEKHH2, PLK2, PLOD2, PLS1, PLS3, PM20D2, PMAIP1, PNPLA2, PNPLA8, PNPT1, PNRC2, POC1B, POC5, POF1B, POLI, POLK, POLR1F, POLR2B, POLR2K, POLR2M, POMP, POT1, POTEM, POU2F1, PP2D1, PPAT, PPIL4, PPIP5K2, PPM1A, PPM1B, PPM1D, PPM1K, PPP1CB, PPP1R12A, PPP1R13B, PPP1R15B, PPP1R1C, PPP1R2, PPP1R9A, PPP2CA, PPP2R2A, PPP2R3C, PPP2R5A, PPP2R5C, PPP2R5E, PPP3R1, PPP6C, PPTC7, PRDM1, PREPL, PRICKLE2, PRKAA1, PRKAA2, PRKAB2, PRKACB, PRKCI, PRKD3, PRMT9, PRORP, PROX1, PRP4K, PRPF38B, PRPF39, PRPF40A, PRR4, PRTFDC1, PSMA1, PSMA3, PSMC6, PSMD12, PSME4, PSMG2, PTAR1, PTBP2, PTBP3, PTCH2, PTCHD4, PTEN, PTGES3, PTGS2, PTP4A1, PTPN12, PTPN14, PTPRG, PTX3, PUM2, PURA, PURB, PUS10, PUS7L, PWAR5, PYGM, PYGO1, PYROXD1, QPCT, QSER1, QTMAN, RAB14, RAB18, RAB23, RAB30, RAB33B, RAB39B, RAB3GAP2, RAB5A, RABGGTB, RABL3, RAD21, RAD50, RAD51L3-RFFL, RAD54B, RALGAPA1, RANBP2, RANBP6, RAP1B, RAP1GDS1, RAPH1, RARS1, RASA1, RASA2, RASGRP1, RASGRP3, RASSF9, RB1, RB1CC1, RBAK, RBIS, RBM18, RBM24, RBM26, RBM27, RBM48, RBM7, RBMS1, RBP4, RBPJ, RC3H1, RC3H2, RCAN1, RCHY1, RCOR1, RCOR2, REL, RELCH, REM2 (PMID 27392435)
- RESF1, REST, REV3L, RFLNB, RFPL3S, RFX7, RGMA, RGMB, RGS7, RHCE, RHOT1, RICTOR, RIF1, RIMOC1, RINT1, RIOK2, RIOK3, RLF, RLIG1, RLIM, RMDN2, RMND5A, RNF103, RNF11, RNF111, RNF138, RNF139, RNF144B, RNF2, RNF217, RNGTT, RNPC3, RO60, ROCK1, ROCK2, ROS1, RP2, RPAP2, RPAP3, RPF2, RPRD1A, RPS6KA3, RPS6KA6, RPS6KB1, RRAS2, RRM2B, RRN3, RRN3P1, RSBN1, DDI2, RSF1, RSL24D1, RSPH6A, RSRC2, RWDD4, RXFP4, RYBP, SACM1L, SACS, SAMD14, SAMD4A, SAMD8, SAMD9, SAMD9L, SAMTOR, SAR1A, SAR1B, SASS6, SATB2, SATL1, SBDS, SBNO1, SCAF11, SCAF8, SCFD1, SCG2, SCHIP1, SCML1, SCN3B, SCN9A, SCOC, SCYL2, SDAD1, SEBOX, SEC14L1P1, SEC23IP, SEC24A, SEC24B, SECISBP2L, SELENOI, SELENOP, SELENOT, SELPLG, SEMA3E, SEMA4A, SENP1, SENP3-EIF4A1, SENP6, SENP7, SEPTIN7, SERPINB7, SERPINB9, SERPINE3, SERTAD2, SERTAD4, SERTAD4-AS1, SESN1, SESN3, SETBP1, SETD7, SETX, SF3B6, SFMBT2, SFPQ, SFRP4, SFT2D1, SGMS2, SGTB, SH3BGRL2, SH3GLB1, SHISA9, SHLD2, SHOC2, SHROOM2, SIGLEC14, SIGLEC16, SIKE1, SINHCAF, SIRT1, SIRT4, SIX4, SKA2, SKIL, SLC10A5, SLC10A7, SLC12A2, SLC16A7, SLC18A2, SLC19A2, SLC25A18, SLC25A21, SLC25A25, SLC25A32, SLC25A36, SLC25A46, SLC27A2, SLC30A1, SLC30A6, SLC30A7, SLC30A9 (PMID 27392435)
- SLC35A1, SLC35D1, SLC35F5, SLC35G2, SLC36A4, SLC38A1, SLC38A2, SLC39A10, SLC39A8, SLC41A2, SLC44A5, SLC4A7, SLC5A2, SLC6A12, SLC6A13, SLC7A5P1, SLC7A6, SLC8A2, SLC9A5, SLCO1B1, SLCO1B3, SLCO1B7, SLF1, SLK, SLU7, SMARCA1, SMARCA5, SMARCAD1, SMC3, SMC4, SMC5, SMC6, SMCHD1, SMCR5, PPP4R3A, PPP4R3B, SMG1P3, SMG1P5, SMIM13, SMIM22, SMIM5, SMNDC1, SNAPC1, SNORA23, SNORA4, SNORA40, SNORA6, SNORA62, SNORA63, SNORD104, SNORD139, SNORD26, SNORD28, SNORD35A, SNORD47, SNORD4A, SNORD58B, SNORD76, SNORD89, SNRPG, SNTB1, SNX13, SNX14, SNX16, SNX4, SOBP, SOCS4, SON, SOS1, SOS2, SOX6, SP3, SP4, SPACA4, SPACDR, SPAG1, SPAST, SPATA31G1, SPC25, SPDYA, SPMAP2, SPMIP6, SPOPL, SPPL2A, SPRED1, SPRED3, SPRY1, SPTBN5, SREK1IP1, SRFBP1, SRGAP1, SRGN, SRP9, SRPX2, SSB, SSH2, SSR1, SSR3, SSX2IP, STAG2, STAM2, STARD13, STEAP2, STIMATE-MUSTN1, STK17A, STK17B, STK38L, STRN3, STS, STT3B, STX11, STX12, STXBP3, STXBP4, STXBP6, STYX, SUB1, SUCLA2, SUCO, SULT2B1, SUV39H2, SUZ12, SUZ12P1, SVEP1, SYCP3, SYDE2, SYNE1, SYNJ1, SYNPO, SYT1, TAB2, TAF13, TAF1D, TAF2, TAF4B, TAF5, TAF9B, TANK, TAOK1, TAPT1, TARS1, TARS3, TAS1R3, TAS2R10, TASOR, TASOR2, TATDN1, TBC1D12, TBC1D15, TBC1D19 (PMID 27392435)
